A KEGG ortholog group

Functional classification
- KEGG Orthology (KO) > Brite Hierarchies > Protein families: signaling and cellular processes > Cilium and associated proteins
- KEGG Orthology (KO) > Brite Hierarchies > Protein families: signaling and cellular processes > Cytoskeleton proteins
- Cilium and associated proteins > Motile cilia and associated proteins > Dynein assembly factors
- Cytoskeleton proteins > Eukaryotic cytoskeleton proteins > Microtubules > Tubulin-binding proteins > Dyneins > Dynein-related proteins

Name of this ortholog: PIH1 domain-containing protein 1
KEGG ortholog K25426
Symbol: PIH1D1

Genes in model organisms
- Homo sapiens (human): PIH1D1
- Mus musculus (house mouse): Pih1d1
- Drosophila melanogaster (fruit fly): Pih1D1
- Caenorhabditis elegans (nematode): F32D8.4
- Rattus norvegicus (rat): Pih1d1
- Danio rerio (zebrafish): pih1d1

References
- McKeegan KS et al. A dynamic scaffold of pre-snoRNP factors facilitates human box C/D snoRNP assembly. Mol Cell Biol 27:6782-93 (2007) doi:10.1128/MCB.01097-07
